Pathway figure: Effect of gut microbiota-related mechanisms on hepatobiliary malignancy treatments
Paper: Harnessing the microbiome: unveiling the influence of the gut microbiota on hepatobiliary cancer therapeutic strategies. Melody Yusong Li, et al. Clin Mol Hepatol. 2026 Jan;32(1). PMC12835804, F3

Caption: The effect of gut microbiota-related mechanisms on hepatobiliary malignancy treatments. (1) Post-operative albumin level is positively related to proteolytic bacteria Bacteroides and Pentoea. (2) CCA patients under PTCD showed no clinical benefit from combination therapy including chemotherapy and ICIs. (3) High radiation induced dysbiosis in patients with high-fat diet, leading to fat accumulation in liver, thus promoting cancer growth through AKT pathway. (4) Lenvatinib administration improves gut permeability by increasing probiotic abundance such as Faecalibacterium and Bifidobacterium, thus restoring gut microbiota balance. (5) Patients who respond to immunotherapy showed an increased abundance of Akkermansia. muciniphila, enhancing therapy efficacy by promoting CD8+ T cell expansion. AKT, protein kinase B; CCA, cholangiocarcinoma; GPCRs, G-protein-coupled receptors; ICI, immune checkpoint inhibitor; IFN, interferon; OS, overall survival; PIP, phosphatidylinositol phosphates; PTCD, percutaneous transhepatic cholangial drainage; PTEN, phosphatase and tensin homolog ; TKIs, tyrosine kinase inhibitors; TNF, tumor necrosis factor; TSC1/2, tuberous sclerosis complex1/2
